Reaction: (S)-eriodictyol + [Reduced NADPH---hemoprotein reductase] + O2 = [Oxidized NADPH---hemoprotein reductase] + (2S)-dihydrotricetin + H2O
Not balanced or not checked.

The same reaction in each source database:
- KEGG: Eriodictyol + [Reduced NADPH---hemoprotein reductase] + Oxygen <=> Pentahydroxyflavanone + [Oxidized NADPH---hemoprotein reductase] + H2O

Names: eriodictyol,[reduced NADPH---hemoprotein reductase]:oxygen oxidoreductase; flavonoid 3',5'-hydroxylase
EC numbers: 1.14.14.81 (flavonoid 3',5'-hydroxylase)
Source identifiers: KEGG R04902
MetaNetX MNXR152398
